MSS51
Organism: Homo sapiens
Identifier: Q4VC12
Protein name: Putative protein MSS51 homolog, mitochondrial

Regulation collected from pathway and interaction resources:
AR (Androgen receptor) regulates transcription of MSS51 [HTRIdb; PMID 20610535]
FOXP3 (Forkhead box protein P3) regulates transcription of MSS51 [HTRIdb; PMID 20554955]

Intercellular roles and location: intracellular, transmembrane